A KEGG ortholog group

[Functional classification]
  KEGG Orthology (KO) > Brite Hierarchies > Protein families: genetic information processing > Transcription factors
  Transcription factors > Prokaryotic type > Helix-turn-helix > LuxR family

The ortholog described above: LuxR family transcriptional regulator, transcriptional activator for aerial hyphae formation
KEGG ortholog K24912
Symbol: ramR, amfR

[Cross-references]
  COG: COG2197

[References]
  Ma H and Kendall K. Cloning and analysis of a gene cluster from Streptomyces coelicolor that causes accelerated aerial mycelium formation in Streptomyces lividans. J Bacteriol 176:3800-11 (1994) PMID:8206859
  Ueda K et al. AmfS, an extracellular peptidic morphogen in Streptomyces griseus. J Bacteriol 184:1488-92 (2002) doi:10.1128/jb.184.5.1488-1492.2002
  Nguyen KT et al. A central regulator of morphological differentiation in the multicellular bacterium Streptomyces coelicolor. Mol Microbiol 46:1223-38 (2002) doi:10.1046/j.1365-2958.2002.03255.x
